Organism: Neisseria meningitidis serogroup B (strain ATCC BAA-335 / MC58)

Sub-pathway: L-isoleucine from 2-oxobutanoate
Step 2 of 4: Ketol-acid reductoisomerase (NADP(+)), gene ilvC (NMB1574), UniProt Q9JYI2, EC 1.1.1.86
  (2R)-2,3-dihydroxy-3-methylbutanoate + NADP(+) = (2S)-2-acetolactate + NADPH + H(+) [RHEA:22068]
  (2R,3R)-2,3-dihydroxy-3-methylpentanoate + NADP(+) = (S)-2-ethyl-2-hydroxy-3-oxobutanoate + NADPH + H(+) [RHEA:13493]
  Cofactors: Mg(2+)
  Evidence for the pathway: by sequence model
Step 3 of 4: Dihydroxy-acid dehydratase, gene ilvD1 (NMB1150), UniProt Q9JS61, EC 4.2.1.9
  (2R)-2,3-dihydroxy-3-methylbutanoate => 3-methyl-2-oxobutanoate + H2O [RHEA:24809]
  (2R,3R)-2,3-dihydroxy-3-methylpentanoate => (S)-3-methyl-2-oxopentanoate + H2O [RHEA:27694]
  Cofactors: [2Fe-2S] cluster, Mg(2+)
  Function: Functions in the biosynthesis of branched-chain amino acids. Catalyzes the dehydration of (2R,3R)-2,3-dihydroxy-3-methylpentanoate (2,3-dihydroxy-3-methylvalerate) into 2-oxo-3-methylpentanoate (2-oxo-3-methylvalerate) and of (2R)-2,3-dihydroxy-3-methylbutanoate (2,3-dihydroxyisovalerate) into 2-oxo-3-methylbutanoate (2-oxoisovalerate), the penultimate precursor to L-isoleucine and L-valine, respectively.
  Evidence for the pathway: by sequence model

Pathway: L-isoleucine biosynthesis (amino-acid biosynthesis) in Neisseria meningitidis serogroup B (strain ATCC BAA-335 / MC58).
